A compound

Properties:
  Formula: C27H28O12
  Exact mass: 544.1581
  Mol weight: 544.50

Reactions:
  Premithramycinone + dTDP-D-olivose <=> this compound + dTDP (R06716, EC 2.4.1.-)
  this compound + dTDP-D-oliose <=> Premithramycin A2' + dTDP (R06717, EC 2.4.1.-)

Pathways:
  Biosynthesis of type II polyketide products (map01057)
  Metabolic pathways (map01100)
  Biosynthesis of secondary metabolites (map01110)

Modules:
  Mithramycin biosynthesis, 4-demethylpremithramycinone => mithramycin (M00782)

Classification:
  Lipids > PK  Polyketides > PK13 Aromatic polyketides > PK1312 Other aromatic polyketides

The compound described above: Premithramycin A1
KEGG compound C12384

Cross-references:
  PubChem: 582774
  ChEBI: 32046
  J-GLOBAL: J1.260.374F
